Pathway figure: Microbiome and Malignancy
Paper: Microbiome and Malignancy. Claudia S. Plottel, et al. Cell Host Microbe. ;10(4):324-335. PMC3264051, F6

Caption: A) EBV (teal virions with black tip) is acquired orally, and targets B-cells (lavender nucleated circles) and permissive epithelial cells of the oral pharynx (green). The major EBV envelope glycoproteins gp350 and gp220 (black tip) interact with complement receptor CD 21 (brown) on the surface of naïve resting B-lymphocytes, leading to viral binding. Additional EBV B-cell interactions involving fusion proteins and HLA class II molecules (not shown) lead to virus-cell fusion and EBV internalization. EBV bound to the B-cell surface likely allows for its transfer to orophangeal epithelial cells. The initial lytic viral reproductive phase may be asymptomatic (usually) or may manifest clinical symptoms and is termed infectious mononucleosis (IM). During the lytic phase, virus is shed via the saliva and can infect naïve hosts.B) After the initial lytic phase, EBV evades host immunosurveillance to achieve persistence though “translational latency”, the tightly regulated selective expression of viral latent proteins and of non-coding RNAs. The former include six Epstein-Barr virus Nuclear Antigens (EBNAs) (1, 2, 3A, 3B, 3C, and LP) and three integral Latent Membrane Proteins (LMPs) (1, 2A, and 2B). The latter include EBERs (1 and 2), small non-coding RNAs abundantly expressed in latently infected EBV cells and multiple microRNAs, encoded by two transcripts (in the BART and BHRF1 loci), that contribute to EBV-associated cellular transformation. Three distinct “transitional” EBV latency programs (Latency I, II, and III) are characterized by specific gene expression profiles that allow for establishing latency and enhancing cell survival and proliferation. After the initial lytic phase, EBV replicates as an episome, in tandem with the host cell genome. EBV employs host cell-driven DNA genomic methylation and modulation of NF-κβ activity, and Notch signaling pathway manipulations (not shown) to establish true latency (Latency 0) in resting memory B-cells (purple circles), with highly restricted EBV gene expression. Non-pathogenic and invisible to the host immune system, Latency 0 EBV persistently populates memory B-lymphocytes. In the course of the latently infected hosts’ life, episodic disruptions of latency occur (depicted as ‘STRESS’ and yellow bolt), resulting in EBV replication and viral shedding with potential spread to other hosts. Latent EBV also can contribute to several cancers (dashed line), including lymphomas such as Burkitt’s Lymphoma (BL), and Nasopharyngeal Carcinoma (NPC). Exogenous immunosuppression may result in Post-Transplantation Lymphoproliferative Disorders (PTLD). The emergence of malignancy appears to require interactions of co-factors, for example P. falciparum in BL, and individual host characteristics, including HLA type in NPC.
